Poxviridae poly(A) polymerase catalytic subunit
KEGG ortholog K21315
Symbol: PAPL
EC: 2.7.7.19

Functional classification:
KEGG Orthology (KO) > Brite Hierarchies > Viral protein families > Viral proteins
Enzymes > 2. Transferases > 2.7  Transferring phosphorus-containing groups > 2.7.7  Nucleotidyltransferases > 2.7.7.19  polynucleotide adenylyltransferase
Viral proteins > dsDNA viruses > Poxviridae

Cross-references:
GO: 0004652

References:
Gershon PD et al. Poly(A) polymerase and a dissociable polyadenylation stimulatory factor encoded by vaccinia virus. Cell 66:1269-78 (1991) PMID:1670500
